MNXR164058: DNA oxidative demethylase

Reaction: formaldehyde + CO2 + H(+) + succinate + a cytosine in DNA = 2-oxoglutarate + O2 + an N3-methylcytosine in DNA
Mass and charge balanced.
EC numbers: 1.14.11.33 (DNA oxidative demethylase)

The same reaction in each source database:
- MetaCyc RXN-18738: an N3-methylcytosine in DNA + 2-oxoglutarate + dioxygen => a cytosine in DNA + CO2 + formaldehyde + succinate + H+
